Protein lipoylation via endogenous pathway in Meyerozyma guilliermondii (strain ATCC 6260 / CBS 566 / DSM 6381 / JCM 1539 / NBRC 10279 / NRRL Y-324) (Yeast) (Candida guilliermondii)

Class: Protein modification

Sub-pathway: protein N(6)-(lipoyl)lysine from octanoyl-[acyl-carrier-protein]
Step 2 of 2: Lipoyl synthase, mitochondrial, gene PGUG_02382, UniProt A5DGI1, EC 2.8.1.8
  [[Fe-S] cluster scaffold protein carrying a second [4Fe-4S](2+) cluster] + N(6)-octanoyl-L-lysyl-[protein] + 2 oxidized [2Fe-2S]-[ferredoxin] + 2 S-adenosyl-L-methionine + 4 H(+) = [[Fe-S] cluster scaffold protein] + N(6)-[(R)-dihydrolipoyl]-L-lysyl-[protein] + 4 Fe(3+) + 2 hydrogen sulfide + 2 5'-deoxyadenosine + 2 L-methionine + 2 reduced [2Fe-2S]-[ferredoxin] [RHEA:16585]
  Cofactors: [4Fe-4S] cluster
  Location: Mitochondrion
  Evidence for the pathway: by sequence model
